# regulator of G-protein signaling 8
Class: protein
Family: R4 family
Genes: human RGS8; mouse Rgs8; rat Rgs8

Ligands:
- CCG-203920 (inhibitor, inhibition; pIC50 4.4; human; PMID 22368763)
- CCG-50014 (inhibitor, inhibition; pIC50 5.0; human; PMID 21329361, 22368763, 31543506, 29460621)
- RGS4 inhibitor 11b (inhibitor, inhibition; pIC50 4.1; human; PMID 22368763)